MNXR194105: oxazoline dehydrogenase

Reaction: (S,S)-2-(C-substituted-aminomethyl)-4-acyl-2-oxazoline-[protein] + O2 = (S)-2-(C-substituted-aminomethyl)-4-acyl-1,3-oxazole-[protein] + H2O2
Not balanced or not checked.
EC numbers: 1.3.3.16 (oxazoline dehydrogenase)

The same reaction in each source database:
- Rhea 63360: (S,S)-2-(C-substituted-aminomethyl)-4-acyl-2-oxazoline-[protein] + O2 = (S)-2-(C-substituted-aminomethyl)-4-acyl-1,3-oxazole-[protein] + H2O2
